Pathway figure: Salt stress responsiveness of a wild cotton species (Gossypium klotzschianum) based on transcriptomic analysis
Paper: Salt stress responsiveness of a wild cotton species (Gossypium klotzschianum) based on transcriptomic analysis. Yangyang Wei, et al. PLoS One. 2017;12(5):e0178313. PMC5446155, F9

Caption: Black arrow: salt stress induced hormone biosynthesis and signal transduction, likewise, the SOS pathway in the early part of the treatment, which leads to H2O2 accumulation; Blunt arrow: negative regulation.
